# Methyleugenol
KEGG compound C10454
Also called: O-Methyleugenol; Eugenol methyl ether

[Properties]
  Formula: C11H14O2
  Exact mass: 178.0994
  Mol weight: 178.23

[Reactions]
  Eugenol + S-Adenosyl-L-methionine <=> Methyleugenol + S-Adenosyl-L-homocysteine (R10250, EC 2.1.1.146)

[Pathways]
  Phenylpropanoid biosynthesis (map00940)

[Cross-references]
  CAS: 93-15-2
  PubChem: 12637
  ChEBI: 4918
  KNApSAcK: C00002741
  J-GLOBAL: J4.669H
